L-tryptophan + FADH2 + O2 = L-oxindolylalanine + FAD + H2O + H(+)
Rhea reaction RHEA:85799

Participants:
- L-tryptophan [L-tryptophan zwitterion]: CHEBI:57912; formula C11H12N2O2, charge 0; SMILES [NH3+][C@@H](Cc1c[nH]c2ccccc12)C(=O)[O-]
- FADH2 [FADH2(2−)]: CHEBI:58307; formula C27H33N9O15P2, charge -2; SMILES Cc1cc2c(cc1C)N(C[C@H](O)[C@H](O)[C@H](O)COP(=O)([O-])OP(=O)([O-])OC[C@H]1O[C@@H](n3cnc4c(N)ncnc43)[C@H](O)[C@@H]1O)c1[nH]c(=O)[nH]c(=O)c1N2
- O2 [dioxygen]: CHEBI:15379; formula O2, charge 0; SMILES O=O
- L-oxindolylalanine [L-oxindolylalanine zwitterion]: CHEBI:234550; formula C11H12N2O3, charge 0; SMILES [NH3+][C@@H](CC1C(=O)Nc2ccccc21)C(=O)[O-]
- FAD [FAD(3−)]: CHEBI:57692; formula C27H30N9O15P2, charge -3; SMILES Cc1cc2nc3c(=O)[n-]c(=O)nc-3n(C[C@H](O)[C@H](O)[C@H](O)COP(=O)([O-])OP(=O)([O-])OC[C@H]3O[C@@H](n4cnc5c(N)ncnc54)[C@H](O)[C@@H]3O)c2cc1C
- H2O [water]: CHEBI:15377; formula H2O, charge 0; SMILES O
- H(+) [hydron]: CHEBI:15378; formula H, charge 1; SMILES [H+]
Reaction SMILES (left to right): [NH3+][C@@H](CC1=CNC2=C1C=CC=C2)C(=O)[O-].CC1=CC2=C(C=C1C)N(C[C@H](O)[C@H](O)[C@H](O)COP(=O)([O-])OP(=O)([O-])OC[C@H]1O[C@@H](N3C=NC4=C3N=CN=C4N)[C@H](O)[C@@H]1O)C1=C(N2)C(=O)NC(=O)N1.O=O>>[NH3+][C@@H](CC1C(=O)NC2=C1C=CC=C2)C(=O)[O-].CC1=CC2=C(C=C1C)N(C[C@H](O)[C@H](O)[C@H](O)COP(=O)([O-])OP(=O)([O-])OC[C@H]1O[C@@H](N3C=NC4=C3N=CN=C4N)[C@H](O)[C@@H]1O)C1=NC(=O)[N-]C(=O)C1=N2.[H]O[H].[H+]
Status: approved, chemically balanced.

Enzymes curated in Swiss-Prot (1 proteins, 1 organisms):
- Coccidioides immitis (strain RS) (Valley fever fungus): cocE, Flavin-dependent monooxygenase cocE (A0A0E1RXK8; physiological direction left-to-right; experimental; PMID:40387549)

Literature: PMID:40387549
